Regulon: NDD1 regulon
Species: Saccharomyces cerevisiae S288c
Database: YEASTRACT+
Systematic name: YOR372C
Product: Ndd1p
Targets: 113 genes: 111 with DNA binding evidence, 4 with expression evidence, 2 with both
Sign: positive means that the factor raises the gene's expression

Chip-on-chip (direct evidence; Simon 2001, PMID 11572776). Strain S288c. Condition: YPD medium; mid-log phase. Genes bound (6):
SWI5, CDC20, SPO12, BUD4, ACE2, CLB2

ChIP (direct evidence; Pic-Taylor 2004, PMID 15509804). Strain S288c. Condition: growth on galactose. Genes bound (3):
SWI5, ACE2, CLB2

ChIP (direct evidence; Veis 2007, PMID 17908798). Strain S288c. Genes bound (1):
CLB2

ChIP (direct evidence; Darieva 2010, PMID 20385087). Strain S288c. Genes bound (2):
SPO12, CLB2

ChIP (direct evidence; Darieva 2012, PMID 22966207). Strain S288c. Genes bound (2):
CDC5, CLB2

ChIP (direct evidence; Yelamanchi 2014, PMID 24324010). Strain S288c. Condition: YPD. Genes bound (4):
CDC20, CDC5, ASE1, CLB2

ChIP (direct evidence; Edenberg 2014, PMID 24324011). Strain S288c. Condition: Synchronous growth, YM-1 medium. Genes bound (2):
HST3, CLB2

ChIP (direct evidence; Shi 2016, PMID 27555611). Strain S288c. Condition: Synchronous growth. Genes bound (1):
CLB2

ChIP (direct evidence; Linke 2017, PMID 28649434). Strain BY4741. Condition: BY4741; YPD medium; 30.C; mid-log phase. Genes positively regulated (3):
CLB3, CLB1, CLB2

Chip-on-chip (direct evidence; Harbison 2004, PMID 15343339). Strain S288c. Condition: YPD medium; mid-log phase. Genes bound (107):
YBR138C, ATG42, PMP1, YCR064C, HCM1, GPD1, MRH1, SWI5, EKI1, KGD2, NUM1, YDR187C, SLY1, YHP1, PPN1, YDR526C, MIT1, ICP55, YER079W, YER189W, YRF1-2, IGD1, CDC20, YGL114W, ALK1,
PMA1, BRP1, ERG25, DBF2, SKN1, SMI1, BNS1, OCA5, WSC4, SFB3, TRA1, MTC6, SPO12, AIM20, CIS3, RPA34, GSH1, LSB6, SAP185, VPS55, JSN1, BUD4, RSF2, NNR2, MCR1,
YKL097C, CWP2, YKR040C, UTH1, SHB17, UIP5, RAX2, SEN2, ACE2, ATG26, MMR1, EXG1, RPS22B, MDM30, SEC61, CSR1, MRPL4, PGA3, YML053C, SUR7, AIM32, CDC5, MIX17, SEC59, BUD22,
FDO1, PAH1, CLN1, ZWF1, MFA2, YNL134C, YNL058C, OCA2, YNL034W, RCF2, RUP1, SFL1, DFR1, ENV9, SRL1, YOR248W, SFG1, COT1, RPL7B, RPL33A, FRK1, CLB2, NCE102, SUE1, GPH1,
KIN3, SCO1, CHS2, SLM4, ECM33, PRY1, IRC8

Northern blot - wt vs TF mutant (indirect evidence; Sekiya 2009, PMID 20057164). Strain YOC4344. Condition: fks1-1154 cells and fks1-1154 cells overexpressing NDD1 gene of each strain were incubated in YPGS (YPD with 2% galactose and 0.1% sucrose instead of 2% of glucose) at 25.C for 3h. G1 cells were isolated and cultured in YPGS containing 15 microh/mL nocodazole for 240min at 37.C. Genes positively regulated (1):
CLB2

Northern blot - wt vs TF mutant (indirect evidence; Shi 2016, PMID 27555611). Strain S288c. Condition: G2/M phase arrested cells. Genes positively regulated (3):
SWI5, PRT1, CLN2
